Flecainide
Rattus norvegicus, Comparative Toxicogenomics Database, MeSH D005424

Effects on cell and tissue processes:
- [Flecainide co-treated with Tetrodotoxin] results in decreased action potential initiation, in Cerebral Cortex, Neurons, Cells, Cultured (PMID 36375636)
